Organism: Streptomyces coelicolor A3(2)
Source: Abasy Atlas

Activated targets (1):
- actII-4 (SCO5085), actinorhodin cluster activator protein: weak evidence

Repressed targets (1):
- SCO5320, whiE protein I: weak evidence

Regulon: amfC regulon
Regulator gene: SCO4184
